# hsa-miR-100-3p
Type: microRNA
Organism: Homo sapiens
Identifier: URS00001A405B_9606

Targets:
1. hsa-miR-100-3p (microRNA) up-regulates Proliferation (phenotype). PMID 26130569
2. hsa-miR-100-3p (microRNA) represses the expression of FZD8 by post transcriptional regulation. PMID 26537584
3. hsa-miR-100-3p (microRNA) represses the expression of MTMR3 by post transcriptional regulation. PMID 26130569